diacylglycerol acylhydrolase
KEGG reaction R05209

## Equation
Diacylglycerol + H2O <=> 1-Acylglycerol + Carboxylate

## Compounds
H2O (C00001, H2O)
Carboxylate (C00060, CO2R)
Diacylglycerol (C00165, C5H6O5R2)
1-Acylglycerol (C01885, C4H7O4R)

## Substrate-product pairs
Diacylglycerol / 1-Acylglycerol (RC00037)
Carboxylate / Diacylglycerol (RC00094)

## Enzymes
triacylglycerol lipase (EC 3.1.1.3)
hormone-sensitive lipase (EC 3.1.1.79)

## Cross-references
RHEA: 18764
